Sucrose metabolism: steps and enzymes across species

Class: Glycan biosynthesis. Curated in 26 organisms.

Members:
- Sucrose-6-phosphate hydrolase (EC 3.2.1.26), 12 proteins: Hydrolysis of terminal non-reducing beta-D-fructofuranoside residues in beta-D-fructofuranosides.
- Acid beta-fructofuranosidase (EC 3.2.1.26), 4 proteins: Hydrolysis of terminal non-reducing beta-D-fructofuranoside residues in beta-D-fructofuranosides.
- Probable sucrose-6-phosphate hydrolase (EC 3.2.1.26), 4 proteins: Hydrolysis of terminal non-reducing beta-D-fructofuranoside residues in beta-D-fructofuranosides.
- Sucrose transport protein SUT1, 2 proteins
- Sucrose transport protein SUT2, 2 proteins
- Sucrose transport protein SUT3, 2 proteins
- Sucrose transport protein SUT4, 2 proteins
- Sucrose transport protein SUT5, 2 proteins
- 6-phospho-alpha-glucosidase (EC 3.2.1.122), 1 protein: alpha-maltose 6'-phosphate + H2O = D-glucose 6-phosphate + D-glucose
- Sucrose permease, 1 protein
- Acid beta-fructofuranosidase AIV-18 (EC 3.2.1.26), 1 protein: Hydrolysis of terminal non-reducing beta-D-fructofuranoside residues in beta-D-fructofuranosides.
- Beta-fructofuranosidase 1 (EC 3.2.1.26), 1 protein: Hydrolysis of terminal non-reducing beta-D-fructofuranoside residues in beta-D-fructofuranosides.
- Acid beta-fructofuranosidase 3, vacuolar (EC 3.2.1.26), 1 protein: Hydrolysis of terminal non-reducing beta-D-fructofuranoside residues in beta-D-fructofuranosides.
- Acid beta-fructofuranosidase 4, vacuolar (EC 3.2.1.26), 1 protein: Hydrolysis of terminal non-reducing beta-D-fructofuranoside residues in beta-D-fructofuranosides.
- Sucrose transport protein SUC1, 1 protein: sucrose(out) + H(+)(out) = sucrose(in) + H(+)(in)
- Sucrose transport protein SUC2, 1 protein: sucrose(out) + H(+)(out) = sucrose(in) + H(+)(in)
- Sucrose transport protein SUC3, 1 protein: sucrose(out) + H(+)(out) = sucrose(in) + H(+)(in)
- Sucrose transport protein SUC4, 1 protein: sucrose(out) + H(+)(out) = sucrose(in) + H(+)(in)
- Sucrose transport protein SUC5, 1 protein: sucrose(out) + H(+)(out) = sucrose(in) + H(+)(in)
- Putative sucrose transport protein SUC6, 1 protein
- Sucrose transport protein SUC7, 1 protein
- Sucrose transport protein SUC8, 1 protein: sucrose(out) + H(+)(out) = sucrose(in) + H(+)(in)
- Sucrose transport protein SUC9, 1 protein: sucrose(out) + H(+)(out) = sucrose(in) + H(+)(in)
- Sucrose transport protein, 1 protein
